Organism: Homo sapiens
Location: Membrane; Multi-pass membrane protein (Potential)
General function: Involved in transporter activity
Domains: Xan_ur_permease (PF00860)

Associated metabolites
Ascorbic acid

Gene Ontology
Component: membrane; cell part
Function: transporter activity
Process: transmembrane transport; transport; establishment of localization

References
PMID 14702039, PMID 15815621, PMID 15489334

Protein: Solute carrier family 23 member 3 (gene SLC23A3, UniProt Q6PIS1, HMDBP09110, locus 2q35); also called HPC E2-binding protein 3, Na(+)/L-ascorbic acid transporter 3, Sodium-dependent vitamin C transporter 3